Organism: Homo sapiens

Complexes listed under this subunit:
1. [this subunit] x3 [PDB; PDB:8yez, PDB:8zu8]
2. [this subunit] x3, MDFIC x3 [PDB; PDB:8yfg, PDB:8yfc, PDB:8zu3, PDB:9vmx]
3. Hair cells mechanotransduction channel: TMC2, TMC1, [this subunit], PIEZO2 [SIGNOR]

Subunit: PIEZO1